thrb, thyroid hormone receptor beta (Danio rerio)
=================================================

Lipid-related gene in the LIPID MAPS Proteome Database (LMP011482). Gene ID 30607. UniProt Q9PVE4.

Synonyms: trb; NR1A2; TR[b]1; TR-beta; fj24f03; wu:fj24f03
Alternate names: thyroid hormone receptor beta; TRbeta1; thyroid hormone receptor beta 1; thyroid hormone receptor beta 2; thyroid hormone receptor beta-1; nuclear receptor subfamily 1 group A member 2
Function: Nuclear hormone receptor that can act as a repressor or activator of transcription. High affinity receptor for the thyroid gland hormone triiodothyronine (T3). Transactivating activity is ligand-dependent, and is repressed in the absence of T3. {ECO:0000269 PubMed:10687864}.
Induction: By triiodothyronine (T3) and L-thyroxine (T4). {ECO:0000269 PubMed:10687864, ECO:0000269 PubMed:11963654}.
Similarity: Belongs to the nuclear hormone receptor family. NR1 subfamily. {ECO:0000305}.
Similarity: Contains 1 nuclear receptor DNA-binding domain. {ECO:0000255 PROSITE-ProRule:PRU00407}.
Subcellular Location: Nucleus.
Subunit: Interacts (via the ligand-binding domain) with ncoa2. {ECO:0000269 PubMed:18248177}.
Tissue Specificity: Widely expressed in a range of adult tissues including the brain, eye, fin, gill, intestine, liver, swim bladder and ovary. In the eye, expressed in the outer nuclear layer of the retina. {ECO:0000269 PubMed:10687864, ECO:0000269 PubMed:17997606}.
KEGG pathways: Neuroactive ligand-receptor interaction
Reactome pathways: Generic Transcription Pathway; Nuclear Receptor transcription pathway
GO function: sequence-specific DNA binding (IEA); steroid hormone receptor activity (IEA); thyroid hormone binding (ISS); thyroid hormone receptor activity (ISS); zinc ion binding (IEA)
GO process: intracellular receptor signaling pathway (ISS)
GO component: nucleus (IEA)
Domains: Nuclear hormone receptor, ligand-binding; Nuclear hormone receptor, ligand-binding, core; Steroid hormone receptor; Thyroid hormone receptor; Zinc finger, NHR/GATA-type; Zinc finger, nuclear hormone receptor-type